Pathways activated following binding of the TSLP cytokine to its receptor complex
Fine-tuning patient-derived xenograft models for precision medicine approaches in leukemia. Olivia L Francis, et al. J Investig Med. ;64(3):740-744. PMC5154753, F2

Pathways activated following binding of the TSLP cytokine to its receptor complex. CRLF2 together with the IL-7Rα chain form a cytokine receptor signaling complex activated by TSLP. Binding of TSLP stimulates downstream JAK-STAT5 and PI3K/AKT/mTOR pathway activation and subsequent expression of genes that promote cell survival and proliferation. JAK2-STAT5, Janus Kinase 2-Signal Transducer and Activator of Transcription 5; PI3K/AKT/mTOR, phosphoinositide3-kinase/protein kinase B/mechanistic target of rapomycin; TSLP, thymic stromal lymphopoietin.

Automatic matches of the figure's words to Homo sapiens gene names (unchecked): TSLP, JAK2, JAK1
